# biotinyl-5'-AMP:apo-[carboxylase] ligase (AMP-forming)
KEGG reaction R05145

Equation
Biotinyl-5'-AMP + Apo-[carboxylase] <=> AMP + Holo-[carboxylase]

Compounds
* AMP (C00020, C10H14N5O7P)
* Biotinyl-5'-AMP (C05921, C20H28N7O9PS)
* Apo-[carboxylase] (C06249, C7H13N3O2R2)
* Holo-[carboxylase] (C06250, C17H27N5O4SR2)

Substrate-product pairs
* AMP / Biotinyl-5'-AMP (RC00070)
* Apo-[carboxylase] / Holo-[carboxylase] (RC00096)
* Biotinyl-5'-AMP / Holo-[carboxylase] (RC02896)

Pathways
* Biotin metabolism (map00780)
* Metabolic pathways (map01100)

Enzymes
* biotin---[propionyl-CoA-carboxylase (ATP-hydrolysing)] ligase (EC 6.3.4.10)
* biotin---[methylcrotonoyl-CoA-carboxylase] ligase (EC 6.3.4.11)
* biotin---[biotin carboxyl-carrier protein] ligase (EC 6.3.4.15)
* biotin---[methylmalonyl-CoA-carboxytransferase] ligase (EC 6.3.4.9)

Orthologs
* biotin---protein ligase (HLCS, K01942): human HLCS; budding yeast BPL1; Arabidopsis HCS2, HCS1
* biotin---[acetyl-CoA-carboxylase] ligase / type III pantothenate kinase (birA-coaX, K01947)
* BirA family transcriptional regulator, biotin operon repressor / biotin---[acetyl-CoA-carboxylase] ligase (birA, K03524): E. coli birA

Comment
* general reaction (see R04562, R04563, R04582 and R04604)
* following after R01074

Cross-references
* RHEA: 59735
